3-deoxy-D-manno-octulosonate biosynthesis in Vibrio cholerae serotype O1 (strain ATCC 39315 / El Tor Inaba N16961)

Class: Carbohydrate biosynthesis

Sub-pathway: 3-deoxy-D-manno-octulosonate from D-ribulose 5-phosphate
Step 2 of 3: 2-dehydro-3-deoxyphosphooctonate aldolase, gene kdsA (VC_2175), UniProt Q9KQ29, EC 2.5.1.55
  D-arabinose 5-phosphate + phosphoenolpyruvate + H2O = 3-deoxy-alpha-D-manno-2-octulosonate-8-phosphate + phosphate [RHEA:14053]
  Location: Cytoplasm
  Evidence for the pathway: by sequence model
